MNXR110946: 1,4-dihydroxy-2-napthoyl-CoA synthase

Reaction: 1,4-dihydroxy-2-naphthoyl-CoA + H2O = H(+) + 2-succinylbenzoyl-CoA
Mass and charge balanced.
EC numbers: 4.1.3.36 (1,4-dihydroxy-2-naphthoyl-CoA synthase)

The same reaction in each source database:
- BiGG DHNCOAS (1,4-dihydroxy-2-napthoyl-CoA synthase): 1,4-dihydroxy-2-napthoyl-CoA + H2O H2O = H+ + O-Succinylbenzoyl-CoA
- BiGG NPHSa (Naphthoate synthase a): H2O H2O + 1,4-Dihydroxy-2-naphthoyl-CoA = H+ + O-Succinylbenzoyl-CoA
- BiGG SBZCOADH_x (O-succinylbenzoate-CoA dehydratase): H2O H2O + 1,4-Dihydroxy-2-naphthoyl-CoA = H+ + O-Succinylbenzoyl-CoA
- KEGG R07263 (4-(2-carboxyphenyl)-4-oxobutanoyl-CoA dehydratase (cyclizing)): 2-Succinylbenzoyl-CoA <=> 1,4-Dihydroxy-2-naphthoyl-CoA + H2O
- MetaCyc NAPHTHOATE-SYN-RXN: H+ + 4-(2'-carboxyphenyl)-4-oxobutyryl-CoA => 1,4-dihydroxy-2-naphthoyl-CoA + H2O
- Rhea 26562: 2-succinylbenzoyl-CoA + H(+) = 1,4-dihydroxy-2-naphthoyl-CoA + H2O
- ModelSEED rxn05024 (4-(2-carboxyphenyl)-4-oxobutanoyl-CoA dehydratase (cyclizing); 1,4-dihydroxy-2-naphthoate synthase; 1,4-dihydroxy-2-naphthoyl-CoA synthase; MenB; R07263; dihydroxynaphthoate synthase; naphthoate synthase; o-succinylbenzoyl-CoA 1,4-dihydroxy-2-naphthoate-lyase (cyclizing); o-succinylbenzoyl-CoA dehydratase (cyclizing)): H+ + Succinylbenzoyl-CoA = H2O + 1,4-Dihydroxy-2-naphthoyl-CoA
- ModelSEED rxn32673 (naphthoate synthase; 1,4-dihydroxy-2-naphthoate synthase; 1,4-dihydroxy-2-naphthoyl-CoA synthase; 4-(2-carboxyphenyl)-4-oxobutanoyl-CoA dehydratase (cyclizing); MenB; dihydroxynaphthoate synthase; o-succinylbenzoyl-CoA 1,4-dihydroxy-2-naphthoate-lyase (cyclizing); o-succinylbenzoyl-CoA dehydratase (cyclizing); rxn477_x): H+ + Succinylbenzoyl-CoA = H2O + 1,4-Dihydroxy-2-naphthoyl-CoA
- VMH DHNAS: h + O-Succinylbenzoyl-CoA => Water + 1,4-Dihydroxy-2-naphthoyl-CoA
